dichlorprop
Homo sapiens, Comparative Toxicogenomics Database, MeSH C010571

Effects on cell and tissue processes:
- dichlorprop affects regulation of cellular metabolic process, in Hep G2 Cells (PMID 28965233)
